Organism: Homo sapiens
Specific function: Transcriptional regulator with bimodal DNA-binding specificity. Binds to methylated CpG dinucleotides in the consensus sequence 5'-CGCG-3' and also binds to the non-methylated consensus sequence 5'-CTGCNA-3' also known as the consensus kaiso binding site (KBS). Recruits the N-CoR repressor complex to promote histone deacetylation and the formation of repressive chromatin structures in target gene promoters. May contribute to the repression of target genes of the Wnt signaling pathway. May also activate transcription of a subset of target genes by the recruitment of CTNND2. Represses expression of MMP7 in conjunction with transcriptional corepressors CBFA2T3, CBFA2T2 and RUNX1T1 (PubMed:23251453).
Domains: BTB (PF00651)

Associated metabolites:
CpG dinucleotides

Gene Ontology:
Biological process: negative regulation of transcription, DNA-dependent; regulation of transcription from RNA polymerase II promoter; Wnt receptor signaling pathway; intracellular signal transduction
Cellular component: nucleus; plasma membrane; nucleolus; cytosol; chromatin; nucleoplasm
Molecular function: methyl-CpG binding; metal ion binding; DNA-binding transcription repressor activity, RNA polymerase II-specific; sequence-specific double-stranded DNA binding; DNA-binding transcription factor activity, RNA polymerase II-specific; sequence-specific DNA binding; RNA polymerase II core promoter proximal region sequence-specific DNA binding

References:
PMID 14702039, PMID 15489334, PMID 19413330, PMID 15772651, PMID 17974005, PMID 23186163, PMID 28112733, PMID 10207085, PMID 15564377, PMID 15817151, PMID 11445535, PMID 14527417, PMID 15548582, PMID 14699141, PMID 15781635, PMID 16354688, PMID 23251453, PMID 25218447

Protein: Transcriptional regulator Kaiso (gene ZBTB33, UniProt Q86T24, HMDBP12763); also called Zinc finger and BTB domain-containing protein 33